phosphatidylcholine biosynthesis II

Organism: Arabidopsis thaliana
Source: AraCyc PMN 17

Reactions in order:
1. S-adenosyl-L-methionine + O-phosphoethanolamine => H+ + S-adenosyl-L-homocysteine + N-methylethanolamine phosphate (EC 2.1.1.103; 2.1.1.103-RXN)
   enzyme: phosphoethanolamine N-methyltransferase, encoded by AT5G14430, AT1G48600, AT3G18000, AT1G04430, AT5G06050, AT1G73600, AT5G04060
2. S-adenosyl-L-methionine + N-methylethanolamine phosphate => H+ + N-dimethylethanolamine phosphate + S-adenosyl-L-homocysteine (EC 2.1.1.103; RXN-5642)
   enzyme: phosphoethanolamine N-methyltransferase, encoded by AT3G18000
3. S-adenosyl-L-methionine + N-dimethylethanolamine phosphate => H+ + phosphocholine + S-adenosyl-L-homocysteine (EC 2.1.1.103; RXN-5643)
   enzyme: phosphoethanolamine N-methyltransferase, encoded by AT3G18000
4. H+ + phosphocholine + CTP => CDP-choline + pyrophosphate (EC 2.7.7.15; 2.7.7.15-RXN)
   enzyme: choline-phosphate cytidylyltransferase, encoded by AT4G15130, AT2G32260; evidence: PMID 19667100. Note: In cold-hardy plants, low temperature induces the expansion of cellular membranes which requires phospholipid biosynthesis including phosphatidylcholine (PC). CTP:phosphorylcholine cytidylyltransferase (CCT) is a key enzyme in PC biosynthesis. It was shown in Arabidopsis that CCT activity increased at low temperatures. The Arabidopsis genome has two CCT genes, CCT1 (At2G32260) and CCT2 (At4G15130). Either of the CCT genes was sufficient for the increased PC biosynthesis at low temperature, however by isogene-specific mechanisms: CCT2 gene expression was enhanced; whereas the membrane bound CCT1 protein activity was post-translationally regulated.
5. a 1,2-diacyl-sn-glycerol + CDP-choline <=> a phosphatidylcholine + CMP + H+ (EC 2.7.8.2; RXN-5781)
   enzyme: CDP-choline:1,2-diacylglycerol cholinephosphotransferase, encoded by ATAAPT2 (AT3G25585); inhibited by Ca2+, CMP (allosteric)
   enzyme: CDP-choline:1,2-diacylglycerol cholinephosphotransferase, encoded by AT1G13560; inhibited by CMP (allosteric), Ca2+

Genes (11): AT5G14430, PMEAMT, XPL1, AT1G04430, AT5G06050, AT1G73600, AT5G04060, CCT2, CCT1, AAPT2, AAPT1

Identifier: PWY4FS-2
Pathway class: Phosphatidylcholine Biosynthesis
Part of: superpathway of phosphatidylcholine biosynthesis; superpathway of phospholipid biosynthesis II (plants)
References: PMID 11115895, 16666464, 16666397, 7998981

Summary:
Supporting evidence for this pathway in Arabidopsis thaliana col: This pathway is on the list of Ubiquitous Plant Pathways (UPP) that was generated for the COMET project, which includes pathways that are thought to be present in all or most land plants. All UPP pathways are automatically imported into databases regardless of Pathologic predictions. Summary from MetaCyc: General Background A phosphatidylcholine is a phosphoglyceride composed of a glycerol backbone esterified to phosphocholine and two fatty acids. Phosphatidylcholine is a major component of eukaryotic cell membranes, in which it accounts for 40-60% of total phospholipids. It is also found in an estimated 10–15% of bacterial taxa, and especially in bacterial symbionts and pathogens of eukaryotes. Phosphatidylcholine is often referred to by the name lecithin, obtained from ancient Greek for egg yolk (lekithos), from which it was originally isolated. There are two variations of the molecular structure, since either an end carbon or a middle carbon of the glycerol can be attached to the phosphocholine. The phosphatidylcholine biosynthetic pathways vary among different organisms, and many variants have been described (see Phosphatidylcholine Biosynthesis). At least four alternative routes have been reported from plants, and additional routes were reported from animals, yeast and bacteria. About This Pathway At least four alternative routes have been reported in plants. The pathway depicted here depends on three consecutive N-methylation steps that are carried out on phospho-bases, phosphoethanolamine, phospho-N-methylethanolamine, and phospho-N-dimethylethanolamine. Radio tracer experiments with crude cell extracts suggested such a pathway in Lemna and carrot [PMID 16666464], but not in soybean. An Arabidopsis gene (AtNMT1) was isolated through functional complementation of a yeast mutant deficient in phosphatidylcholine. Assay of the AtNMT1 recombinant enzyme indicated that it catalyzes three sequential methylations of phosphoethanolamine to form phosphocholine [PMID 11115895].
